# C4A
Organism: Homo sapiens

Complexes listed under this subunit:
- MASP2 x4, C4A x6 [PDB; PDB:5jpm]
- C4A x3 [PDB; PDB:7b2p, PDB:7b2q, PDB:5jpn, PDB:5jtw, PDB:7b2m]
- Classical and lectin pathway C3 convertase complex C4b2a-A: C2, C4A x3 [ComplexPortal; PMID 6906228, 26489954, 19783065, 12878586, 14755292, 19302245, 2898251, 12440962]